A KEGG ortholog group

[Pathways]
  ABC transporters (map02010)

[Functional classification]
  KEGG Orthology (KO) > Brite Hierarchies > Protein families: signaling and cellular processes > Transporters
  Transporters > ABC transporters, prokaryotic type > Phosphate and amino acid transporters > Urea transporter

Name of this ortholog: urea transport system ATP-binding protein
KEGG ortholog K11962
Symbol: urtD

[Genes in model organisms]
  Pseudomonas aeruginosa PAO1: PA4861
  Synechocystis sp. PCC 6803: livG

[Cross-references]
  COG: COG4674
  TC: 3.A.1.4.4 3.A.1.4.5

[References]
  Valladares A et al. An ABC-type, high-affinity urea permease identified in cyanobacteria. Mol Microbiol 43:703-15 (2002) doi:10.1046/j.1365-2958.2002.02778.x
  Beckers G et al. Molecular identification of the urea uptake system and transcriptional analysis of urea transporter- and urease-encoding genes in Corynebacterium glutamicum. J Bacteriol 186:7645-52 (2004) doi:10.1128/JB.186.22.7645-7652.2004
